Biosynthesis of nodularin in Nostoc sp. 73.1

Organism: Nostoc sp. 73.1 (NCBI taxon 707671)
Biosynthetic class: NRPS, Type I
Locus: JF342711.1
Annotation: completeness unknown, quality questionable.

Compounds
- nodularin: C41H60N8O10, 824.4432 Da; SMILES CO[C@@H](CC1=CC=CC=C1)[C@@H](C)\C=C(/C)\C=C\[C@@H]1NC(=O)[C@H](CCCNC(N)=N)NC(=O)[C@@H](C)[C@@H](NC(=O)\C(=C\C)N(C)C(=O)CC[C@@H](NC(=O)[C@H]1C)C(O)=O)C(O)=O; bioactivity: phytotoxic; database ids npatlas:NPA05387, pubchem:14217092

Genes, in cluster order
- AEO14742.1 (278 aa, + strand): hypothetical protein
- ndaA (AEO14743.1; 2649 aa, + strand): NdaA. predicted role: biosynthetic; domain order AMP-binding - nMT - PCP - Condensation_DCL - AMP-binding - PCP
- ndaB (AEO14744.1; 1280 aa, + strand): NdaB. predicted role: biosynthetic; domain order Condensation_LCL - AMP-binding - PCP
- AEO14745.1 (345 aa, + strand): inosamine-phosphate amidinotransferase

References: PMID 22456448